Type: synthetic organic

Targets:
MT1 receptor [MTNR1A] (agonist, full agonist; pKi 10.1; human; PMID 15302228)
MT2 receptor [MTNR1B] (agonist, full agonist; pKi 10.4; human; PMID 15302228)

Ligand: LY 156735